Relations of Homo sapiens ATF6 in Comparative Toxicogenomics Database, through Pathway Commons
Gene-to-gene relations here were derived automatically, often by joining two papers through a shared chemical. They need not mean that one gene acts on the other.

ATF6 changes the state of CASP3 [PMID 27323860]; CASP9 [PMID 27323860]; CTSD [PMID 27638906]; MAP1LC3B [PMID 37148176]; MTOR [PMID 37148176].
ATF6 controls expression of ACE2 [PMID 27638906]; BAX [PMID 37148176]; DDIT3 [PMID 10958673, 22802018, 27323860, 27358234]; HSPA5 [PMID 14973138, 27358234, 31022492]; MEF2A [PMID 20165829]; PPARGC1A [PMID 20165829]; SLC2A4 [PMID 20165829]; XBP1 [PMID 10958673, 27323860, 35033536].
ATF6 has its expression controlled by CYP2D6 [PMID 36083301]; INS [PMID 28628672]; MIR26A1 [PMID 30402207]; NUS1 [PMID 33812996]; SFTPC.
ATF6 has its state changed by ABCC2 [PMID 19675143, 20554909, 29681089]; AGTR1 [PMID 19675143, 20554909, 26599707]; APP [PMID 19675143, 20554909, 33971107]; AQP7 [PMID 11972053, 22959463]; AQP9 [PMID 11972053, 19341753, 22959463]; AS3MT [PMID 22959463, 28537708]; BICD1 [PMID 19675143, 20554909, 31846791]; CAT [PMID 19675143, 20554909, 30477822]; CDH13 [PMID 19675143, 20554909, 30476760]; CTSL [PMID 22959463, 23968587]; CYP1A1 [PMID 19675143, 20554909, 29627601, 29681089]; CYP1A2 [PMID 19675143, 20554909, 29681089]; CYP2B6 [PMID 19675143, 20554909, 29681089]; CYP2C19 [PMID 19675143, 20554909, 29681089]; CYP2D6 [PMID 19675143, 20554909, 29681089]; GEMIN4 [PMID 19675143, 20554909]; GRB14 [PMID 19675143, 20554909, 27281273]; GSTO1 [PMID 16930657, 22959463]; GSTP1 [PMID 19675143, 20554909, 22228263, 24117884, 30477822]; IL1F10 [PMID 19675143, 20554909, 31846791]; IL1RN [PMID 19675143, 20554909, 31846791]; IL6 [PMID 19675143, 20554909, 25133672, 26911440]; KCNQ1 [PMID 19675143, 20554909, 27281273]; MBTPS2 [PMID 10564271, 11163209, 15299016]; MIR149 [PMID 19675143, 20554909, 34331613].
ATF6 has its state changed by NAT2 [PMID 19675143, 20554909, 29681089]; PNP [PMID 12928150, 19248796, 22959463]; PRKAA2 [PMID 19675143, 20554909, 29753072]; PSEN1 [PMID 19675143, 20554909, 33971107]; PTPRD [PMID 19675143, 20554909, 27281273]; SLC6A3 [PMID 11027249, 27323860]; SLCO1B1 [PMID 16479312, 19675143, 20554909, 22959463, 29681089]; SLCO1B3 [PMID 19675143, 20554909, 29681089]; SOD2 [PMID 19675143, 20554909, 30477822]; SREBF1 [PMID 21355074]; TAB2 [PMID 19675143, 20554909]; TRPV1 [PMID 19675143, 20554909, 26599707]; UBE2E2 [PMID 19675143, 20554909, 27281273]; VPS26A [PMID 19675143, 20554909, 27281273]; XPC [PMID 19675143, 20554909, 26655675].
ATF6 is affected by (+)-catechin [PMID 24763279]; 15-acetyldeoxynivalenol [PMID 20682335]; 3-acetyldeoxynivalenol [PMID 20682335, 35413383]; 3-chloropropane-1,2-diol [PMID 33651226]; 3-isobutyl-1-methyl-7H-xanthine [PMID 28628672]; 4-phenylbutyric acid [PMID 20165829, 27638906, 28245985, 30796460, 31364909, 33651226 and 3 more]; 5-fluorouracil [PMID 34151400]; Arsenic Trioxide [PMID 17963750, 19176121, 23883479, 23892647, 25107562, 25258189 and 2 more]; BAPTA [PMID 28181380]; Butylparaben [PMID 29319206]; CH-223191 [PMID 36646296]; Chitosamine [PMID 19383982, 20165829, 33812996]; D-penicillamine [PMID 19722195]; DDE [PMID 27589886]; Delta(9)-tetrahydrocannabinol [PMID 31054322, 31680560]; FR900359 [PMID 37730182]; Fusarenone X [PMID 20682335]; Glucosamine [PMID 19383982, 20165829, 33812996]; Glucose [PMID 31022492]; Gold [PMID 26551149]; L-BMAA [PMID 27748814, 29098664]; L-serine [PMID 29098664]; Lactic Acid [PMID 30851411]; Manganese [PMID 17175027]; N(alpha)-methyl-L-tryptophan [PMID 31054353].
ATF6 is affected by N-acetyl-L-cysteine [PMID 19722195, 34520753, 37148176]; N-benzyloxycarbonyl-L-leucyl-L-leucyl-L-leucinal [PMID 27638906]; Nivalenol [PMID 20682335]; Nonidet P-40 [PMID 26552463]; Norbinaltorphimine [PMID 27323860]; Pachymic acid [PMID 35524978]; Pendulone [PMID 35288263]; Resveratrol [PMID 24264887, 25107562]; Riluzole [PMID 30280407]; SR 144528 [PMID 31054322]; Salinomycin [PMID 35914560]; all-trans-retinoic acid [PMID 19960509, 21934132, 22498432]; allopurinol [PMID 32535746]; aristolochic acid A [PMID 33212167]; arsenite(3-) [PMID 22959463]; atazanavir sulfate [PMID 32152650]; benzo[a]pyrene [PMID 27901495]; benzo[a]pyrene diol epoxide I [PMID 20018196]; bilirubin IXalpha [PMID 27578021]; bisphenol A [PMID 22576693, 31601247, 35598417]; bisphenol F [PMID 28628672]; boric acid [PMID 27587023]; cadmium dichloride [PMID 25409916, 30796460, 31433112]; calcitriol [PMID 16002434, 35914560]; cantharidin [PMID 27113412].
ATF6 is affected by casticin [PMID 27862857]; chenodeoxycholic acid [PMID 32152650]; chrysazin [PMID 21126053]; crocidolite asbestos [PMID 17331233]; curcumin [PMID 29723631]; cyclosporin A [PMID 20106945, 23958496, 24973091, 25562108, 27989131, 32152650]; demethoxycurcumin [PMID 26264395]; deoxycholic acid [PMID 32152650]; deoxynivalenol [PMID 20682335, 22846391]; dexamethasone [PMID 28628672]; dicrotophos [PMID 28302478]; disodium selenite [PMID 34520753]; doxorubicin [PMID 29803840]; fisetin [PMID 28181380]; fulvestrant [PMID 31601247]; geraniol [PMID 27683099, 30141137]; ginsenoside Rg1 [PMID 30918470]; glycochenodeoxycholic acid [PMID 32152650]; glycocholic acid [PMID 32152650]; glycodeoxycholic acid [PMID 32152650]; hexadecanoic acid [PMID 32369900]; hydroquinone [PMID 36646296, 37148176]; indometacin [PMID 17341418, 28628672, 32535746]; lipopolysaccharide [PMID 19675143, 28245985, 30918470]; luteolin [PMID 32407927].
ATF6 is affected by manganese(II) chloride [PMID 17175027]; menadione [PMID 19819344]; methamphetamine [PMID 27323860]; metyrapone [PMID 19819344]; naltrexone [PMID 27323860]; nefazodone [PMID 32152650]; nelfinavir [PMID 21355074]; nilotinib [PMID 23883479]; ochratoxin A [PMID 30559759, 36058351]; oleic acid [PMID 32369900]; paraquat [PMID 28986289, 34097952]; perfluorobutyric acid [PMID 36251517]; perfluorooctanoic acid [PMID 36251517]; perhexiline [PMID 36083301]; psoralen [PMID 31364909]; pyrazinecarboxamide [PMID 28063906]; quercetin [PMID 30152185]; rifampicin [PMID 32535746]; rimonabant [PMID 31054322]; rotenone [PMID 30141137, 36538285, 37105514]; saquinavir [PMID 19147209]; sirolimus [PMID 37148176]; sodium arsenite [PMID 28595984, 34032870]; sulindac [PMID 32535746]; thapsigargin [PMID 17963750, 18477628, 20493918, 22378314, 23383089, 23576437 and 7 more].
ATF6 is affected by thymoquinone [PMID 29981725]; tributylstannane [PMID 23743301]; triclocarban [PMID 30592132]; triclosan [PMID 34681664]; troglitazone [PMID 32535746]; tunicamycin [PMID 18477628, 22001960, 22378314, 22959463, 22959925, 24648495 and 9 more]; valproic acid [PMID 23179753, 25979313, 29154799].